Transcription factor: HIF3A (hypoxia inducible factor 3 subunit alpha)
Species: Homo sapiens
Database: OmniPath curated transcription factor targets

Targets, with the resources that list them (2):
- EPAS1 (endothelial PAS domain protein 1): CollecTRI, DoRothEA, GEREDB, SIGNOR, TRRUST; PMID 19755485, 21479871
- HIF1A (hypoxia inducible factor 1 subunit alpha): CollecTRI, DoRothEA, GEREDB, SIGNOR, TRRUST; PMID 16182248, 19755485, 21479871
